Relations of Homo sapiens WNT6 in Comparative Toxicogenomics Database, through Pathway Commons
Gene-to-gene relations here were derived automatically, often by joining two papers through a shared chemical. They need not mean that one gene acts on the other.

WNT6 has its expression controlled by NOG [PMID 27188386].
WNT6 is affected by 2,3,7,8-tetrachlorodibenzodioxine [PMID 20106945, 21296121, 21632981]; CGP 52608 [PMID 28238834]; N(alpha)-methyl-L-tryptophan [PMID 31054353]; O-methyleugenol [PMID 32234424]; S-(1,2-dichlorovinyl)-L-cysteine [PMID 35811015]; benzo[a]pyrene [PMID 21632981, 27901495]; bis(2-ethylhexyl) phthalate [PMID 31163220]; cadmium atom [PMID 22562489]; carbaryl [PMID 27829164]; dinophysistoxin 1 [PMID 28939011]; dorsomorphin [PMID 27188386]; formaldehyde [PMID 28937961]; hydrogen peroxide [PMID 20044591]; lipopolysaccharide [PMID 35811015]; mercury dibromide [PMID 27188386]; p-chloromercuribenzoic acid [PMID 26272509, 27188386]; panobinostat [PMID 27188386]; paracetamol [PMID 22230336, 29067470]; phenylmercury acetate [PMID 26272509, 27188386]; propanal [PMID 26079696]; silicon dioxide [PMID 25895662]; sulforaphane [PMID 31838189]; trichostatin A [PMID 24935251]; triclosan [PMID 30510588]; valproic acid [PMID 23179753, 24383497, 26272509, 27188386, 29427782].
WNT6 is in a complex with RORA.